A compound

[Properties]
Formula: C27H42O2
Exact mass: 398.3185
Mol weight: 398.62

[Reactions]
(25R)-26-Hydroxycholest-4-en-3-one + 2 Reduced [2Fe-2S] ferredoxin + Oxygen <=> this compound + 2 Oxidized [2Fe-2S] ferredoxin + 2 H2O (R11359, EC 1.14.15.28)
this compound + 2 Reduced [2Fe-2S] ferredoxin + Oxygen <=> (25R)-3-Oxocholest-4-en-26-oate + 2 Oxidized [2Fe-2S] ferredoxin + H2O (R11360, EC 1.14.15.28)

This compound is (25R)-26-Oxocholest-4-en-3-one.
KEGG compound C21305

[Cross-references]
PubChem: 318172284
